PI3K class I pathway
PI3K-Seeker: A
Machine Learning-Powered Web Tool to
Discover PI3K Inhibitors. Francisca Joseli Freitas de Sousa, et al. ACS Omega. 2025 Nov 18;10(47). PMC12676366, F1

Overview of the PI3K class I pathway. The class IA PI3Ks (PI3Kα, PI3Kβ, and PI3Kδ) are activated downstream by Tyrosine Kinases (RTKs). In contrast, class IB (PI3Kγ) is activated downstream by G protein-coupled receptors (GPCRs). The catalytic subunit of PI3K phosphorylates phosphatidylinositol 4,5-bisphosphate (PIP2) to generate the second messenger phosphatidylinositol (3,4,5)-trisphosphate (PIP3). Additionally, the second messenger can be regenerated to PIP2 by the phosphatase and tensin homologue (PTEN)
